MNXR114882: 20alpha-hydroxy steroid dehydrogenase

Reaction: (17R,20S)-17,20-dihydroxypregn-4-en-3-one + NAD(P) = NAD(P)H + 17alpha-hydroxyprogesterone
Not balanced or not checked.
EC numbers: 1.1.1.149 (20alpha-hydroxysteroid dehydrogenase)

The same reaction in each source database:
- MetaCyc 1.1.1.149-RXN: (20S)-17,20-dihydroxypregn-4-en-3-one + NAD(P)+ <=> 17-alpha-hydroxyprogesterone + NAD(P)H + H+
- ModelSEED rxn16858 (20alpha-hydroxy steroid dehydrogenase; 1.1.1.149-RXN.c; 20alpha-HSD; 20alpha-HSDH; 20alpha-hydroxysteroid dehydrogenase; 20alpha-hydroxysteroid:NAD(P)+ 20-oxidoreductase): 17alpha,20alpha-Dihydroxypregn-4-en-3-one + NAD-P-OR-NOP = H+ + 17alpha-Hydroxyprogesterone + NADH-P-OR-NOP
